hsa-miR-6850-3p
Homo sapiens, miRTarBase

Content: experimentally tested microRNA to target interactions; genes are those of the organism named

Weak evidence from HITS-CLIP, PMID 19536157 (4):
- H2BC5 (H2B clustered histone 5)
- LTBP2 (latent transforming growth factor beta binding protein 2)
- TMBIM4 (transmembrane BAX inhibitor motif containing 4)
- ITPKB (inositol-trisphosphate 3-kinase B)

Weak evidence from HITS-CLIP, PMID 23706177 (1):
TMEM120B

Weak evidence from HITS-CLIP, PMID 23824327 (6):
DENND6B, AGPAT4, MDM4, PITX1, MBOAT1, SVOP

Weak evidence from HITS-CLIP, PMID 27418678 (1):
- SLC33A1 (solute carrier family 33 member 1)

Weak evidence from HITS-CLIP, PMID 28735896 (1):
- DMPK (DM1 protein kinase)

Weak evidence from PAR-CLIP, PMID 20371350 (2):
EIF1, UTP15

Weak evidence from PAR-CLIP, PMID 21572407 (3):
- FUT9 (fucosyltransferase 9)
- GON7 (GON7 subunit of KEOPS complex)
- PLEKHA3 (pleckstrin homology domain containing A3)

Weak evidence from PAR-CLIP, PMID 23446348 (7):
- KPNA1 (karyopherin subunit alpha 1)
- ICMT (isoprenylcysteine carboxyl methyltransferase)
- ZNF730 (zinc finger protein 730)
- SERTAD3 (SERTA domain containing 3)
- YIPF5 (Yip1 domain family member 5)
- C1orf35 (chromosome 1 open reading frame 35)
- MLH1 (mutL homolog 1)

Weak evidence from PAR-CLIP, PMID 23592263 (4):
- ADORA2B (adenosine A2b receptor)
- LRRC4B (leucine rich repeat containing 4B)
- SCARF2 (scavenger receptor class F member 2)
- SERTAD2 (SERTA domain containing 2)

Weak evidence from PAR-CLIP, PMID 26701625 (2):
- CBX8 (chromobox 8)
- CTXN1 (cortexin 1)

Weak evidence from PAR-CLIP, PMID 27292025 (4):
ALDOA CANT1 KMT2A STIM1
